Left side:
- L-serine [L-serine zwitterion]: CHEBI:33384; formula C3H7NO3, charge 0; SMILES [NH3+][C@@H](CO)C(=O)[O-]
- O2 [dioxygen]: CHEBI:15379; formula O2, charge 0; SMILES O=O
- H2O [water]: CHEBI:15377; formula H2O, charge 0; SMILES O
Right side:
- 3-hydroxypyruvate: CHEBI:17180; formula C3H3O4, charge -1; SMILES O=C([O-])C(=O)CO
- H2O2 [hydrogen peroxide]: CHEBI:16240; formula H2O2, charge 0; SMILES OO
- NH4(+) [ammonium]: CHEBI:28938; formula H4N, charge 1; SMILES [NH4+]
Reaction SMILES (left to right): [NH3+][C@@H](CO)C(=O)[O-].O=O.[H]O[H]>>O=C([O-])C(=O)CO.[H]OO[H].[H][N+]([H])([H])[H]
Status: approved, chemically balanced.

Enzymes curated in Swiss-Prot (1 proteins, 1 organisms):
- Rhodococcus opacus (Nocardia opaca): L-amino acid oxidase (Q8VPD4; experimental)

Literature: PMID:17234209

These participants make up RHEA:61344: L-serine + O2 + H2O = 3-hydroxypyruvate + H2O2 + NH4(+)
Gene Ontology function: GO:0001716 L-amino-acid oxidase activity
Comment: Published in: https://doi.org/10.1016/S0141-0229(02)00072-8 Geueke B., Hummel W. A new bacterial L-amino acid oxidase with a broad substrate specificity: purification and characterization. Enzyme Microb. Technol. 31:77-87 (2002)
Specific form of: an L-alpha-amino acid + O2 + H2O = a 2-oxocarboxylate + H2O2 + NH4(+) (RHEA:13781)
